CTP biosynthesis via de novo pathway in Nitrobacter winogradskyi (strain ATCC 25391 / DSM 10237 / CIP 104748 / NCIMB 11846 / Nb-255)

Class: Pyrimidine metabolism

Sub-pathway: UDP from UMP (UMPK route)
Step 1 of 1: Uridylate kinase, gene pyrH (Nwi_1857), UniProt Q3SRH4, EC 2.7.4.22
  UMP + ATP = UDP + ADP [RHEA:24400]
  Regulation: Inhibited by UTP.
  Location: Cytoplasm
  Function: Catalyzes the reversible phosphorylation of UMP to UDP.
  Evidence for the pathway: by sequence model

Sub-pathway: CTP from UDP
Step 2 of 2: CTP synthase, gene pyrG (Nwi_1833), UniProt Q3SRJ8, EC 6.3.4.2
  UTP + L-glutamine + ATP + H2O = CTP + L-glutamate + ADP + phosphate + 2 H(+) [RHEA:26426]
  L-glutamine + H2O = L-glutamate + NH4(+) [RHEA:15889]
  UTP + NH4(+) + ATP = CTP + ADP + phosphate + 2 H(+) [RHEA:16597]
  Regulation: Allosterically activated by GTP, when glutamine is the substrate; GTP has no effect on the reaction when ammonia is the substrate. The allosteric effector GTP functions by stabilizing the protein conformation that binds the tetrahedral intermediate(s) formed during glutamine hydrolysis. Inhibited by the product CTP, via allosteric rather than competitive inhibition.
  Function: Catalyzes the ATP-dependent amination of UTP to CTP with either L-glutamine or ammonia as the source of nitrogen. Regulates intracellular CTP levels through interactions with the four ribonucleotide triphosphates.
  Evidence for the pathway: by sequence model
